Class: enzyme

Ligands:
compound 20 [PMID: 12372533] (inhibitor, inhibition; pKi 7.3; human; PMID 12372533)
milvexian (inhibitor, inhibition; pKi 7.5; human; PMID 34494428)

Target: chymotrypsin C
Family: S1: Chymotrypsin
Genes: human CTRC; mouse Ctrc; rat Ctrc